Pathway figure: Diagram illustrating RET and RET-regulated NAD+-dependent sirtuin signaling pathway as a contributor and potential therapeutic target for aging, age-related diseases, and ischemic stroke
Paper: Reverse Electron Transport at Mitochondrial Complex I in Ischemic Stroke, Aging, and Age-Related Diseases. Vishal Chavda, et al. Antioxidants (Basel). 2023 Apr;12(4). PMC10135819, F2
Text mining of the figure suggests these Homo sapiens genes: NDUFS3, RET, NDUFV1

Caption: Diagram illustrating RET and RET-regulated NAD+-dependent sirtuin signaling pathway as a contributor and potential therapeutic target for aging, age-related diseases, and ischemic stroke. Lack of O2 and accumulation of succinate as in ischemic stroke, or impairment of C-III, IV, or V as in aging and age-related diseases can lead to a slowdown of FET and acceleration of RET. In addition to damage by RET-generated ROS (RET-ROS), RET-induced drop of NAD+/NADH ratio can compromise the NAD+-dependent sirtuin-FOXO-autophagy signaling pathway and contribute to general aging, age-related diseases, including cancer and neurodegeneration, and stroke.
